A KEGG ortholog group

Functional classification
  KEGG Orthology (KO) > Not Included in Pathway or Brite > Unclassified: metabolism > Enzymes with EC numbers
  Enzymes > 1. Oxidoreductases > 1.11  Acting on a peroxide as acceptor > 1.11.1  Peroxidases > 1.11.1.26  NADH-dependent peroxiredoxin

This ortholog is NADH-dependent peroxiredoxin subunit C.
KEGG ortholog K24119
Symbol: ahpC
EC: 1.11.1.26

Genes in model organisms
  Escherichia coli K-12 MG1655: ahpC
  Bacillus subtilis subsp. subtilis 168: ahpC
  Pseudomonas aeruginosa PAO1: ahpC

Cross-references
  COG: COG0450

References
  Loprasert S et al. Isolation and analysis of the Xanthomonas alkyl hydroperoxide reductase gene and the peroxide sensor regulator genes ahpC and ahpF-oxyR-orfX. J Bacteriol 179:3944-9 (1997) PMID:9190810
  Nartey W et al. NMR studies reveal a novel grab and release mechanism for efficient catalysis of the bacterial 2-Cys peroxiredoxin machinery. FEBS J 282:4620-38 (2015) doi:10.1111/febs.13522
